Organism: Homo sapiens

Regulation collected from pathway and interaction resources:
- hsa-miR-1-3p targets the mRNA of [this gene product] [miRecords; PMID 15685193]
- Binding partners, no direction known: CD46 [HPRD, SPIKE; PMID 10741407, 16189514]; CD9 [HPRD, SPIKE; PMID 9360996, 16189514]; ITGB1 [HPRD, SPIKE; PMID 10734060, 9360996, 16189514]; NOTCH2NLA [HuRI, IntAct; PMID 25416956, 31515488]

Intercellular roles and location: cell surface, extracellular, intracellular, plasma membrane, plasma membrane transmembrane, receptor, transmembrane

Target: TSPAN4
Identifier: O14817
Protein name: Tetraspanin-4